Organism: Homo sapiens
Type: enzyme
EC: 2.7.11.1
General function: Involved in protein kinase activity
Specific function: Serine/threonine kinase which is able to phosphorylate tau on serines
Domains: Pkinase (PF00069)

## Associated metabolites
Adenosine triphosphate; ADP

## Gene Ontology
Function: atp binding; protein kinase activity; binding; adenyl ribonucleotide binding; adenyl nucleotide binding; purine nucleoside binding; nucleoside binding; kinase activity; transferase activity, transferring phosphorus-containing groups; transferase activity; catalytic activity
Process: cellular metabolic process; phosphorus metabolic process; phosphate metabolic process; phosphorylation; protein amino acid phosphorylation; metabolic process

## References
PMID 14702039, PMID 15489334, PMID 19413330, PMID 17344846, PMID 10048485, PMID 18037885

Protein: Tau-tubulin kinase 2 (gene TTBK2, UniProt Q6IQ55, HMDBP09523, locus 15q15.2)